D-alanine biosynthesis in Xanthomonas citri pv. citri (strain 306)

Class: Amino-acid biosynthesis

Sub-pathway: D-alanine from L-alanine
Step 1 of 1: Alanine racemase, gene alr (XAC3687), UniProt Q8PGD0, EC 5.1.1.1
  L-alanine = D-alanine [RHEA:20249]
  Cofactors: pyridoxal 5'-phosphate
  Function: Catalyzes the interconversion of L-alanine and D-alanine. May also act on other amino acids.
  Evidence for the pathway: by sequence model
